Possible Homo sapiens genes, matched automatically to the figure's text: MAPK9, MAPK10, CASP3, TNF, MAPK8, CASP2, CASP4, CASP5, CASP6, MAPK11, CASP9, CASP10, TNFRSF1A, CASP14, CASP1, CASP7, MAPK13, NLRP1, CASP8, CASP12, MAPK14, MAP3K5, MAPK12, MAPK3, MAPK1

Caption: Model for the regulation of TNF-receptor–mediated apoptosis pathway induced by AGP. The induced production of ROS and TNF pathway activation by cross-talk (direct or indirect interaction), which leads to activation of ASK1 and stimulation of downstream p38α MAPK or JNK to induce caspase-3/7–dependent cancer cell apoptosis.
Paper: Atmospheric gas plasma–induced ROS production activates TNF-ASK1 pathway for the induction of melanoma cancer cell apoptosis. Musarat Ishaq, et al. Mol Biol Cell. 2014 May 1;25(9):1523-1531. PMC4004600, F7
Pathway figure: The regulation of TNF-receptor–mediated apoptosis pathway induced by AGP
